Automatic matches of the figure's words to Homo sapiens gene names (unchecked): PRKCH, PLCB4, FBXW11, PCDH19

Caption: Interactive network of candidate genes for brachygnathia inferior. Each edge indicates interaction between two genes. The interaction types and their effects are described in the figure. This analysis was performed using the Search Tool for the Retrieval of Interacting Genes/Proteins (STRING) database. Yellow and red letters indicate genes involved in the Wnt and cadherin pathways, respectively.
Paper: Brachygnathia Inferior in Cloned Dogs Is Possibly Correlated with Variants of Wnt Signaling Pathway Initiators. Yong-ho Choe, et al. Int J Mol Sci. 2022 Jan;23(1):475. PMC8745273, F6
Pathway figure: Brachygnathia Inferior in Cloned Dogs Is Possibly Correlated with Variants of Wnt Signaling Pathway Initiators
